SBML model, repository sybila/casq-fork: aeon_models model_map3 (part 3 of 5)

Organism: Homo sapiens

Created by CaSQ 1.3.1

- IP_3_R: level 1 if (sa12 = 1 or sa612 = 1 or sa612 = 1) and sa7 = 1; otherwise 0
   inputs: IP_3_R_phosphorylated (activates), IP3_simple_molecule (activates), Glucose_simple_molecule (activates)
   CCK1R_IP3_IP3R PMID: 12065595 Cell type: Mice pancreatic acinar cells. Glucose_IP3R PMID: 9705935 Cell type: Rat pancreatic acinar cells. High intracellular glucose levels potentiates the IP3-evoked Ca2+-spiking.
- PLC_beta: level 1 if sa11 = 1 and csa77 = 1; otherwise 0
   inputs: PLC_beta (activates), G_alpha_ _q complex_complex (activates)
   CCK2R_PLC-beta PMID: 10930542 Cell type: Beta TC3, Rin 1027-B2, INR1-G9 PMID: 9084447 cell type: COS7 PMID: 16754659 CCK1R_Galphaq_PLC-beta PMID: 9038886 Cell type: Rat pancreatic acinar cells. Galphaq/Galpha11_PLC-beta PMID: 1309799 Cell type: Transfected COS-7.
- IP3_simple_molecule: level 1 if (sa18 = 1 or sa11 = 1) and sa19 = 1; otherwise 0
   inputs: PI4,5-P_2_simple_molecule (activates), PLC_gamma_1_phosphorylated_phosphorylated_phosphorylated_phosphorylated (activates), PLC_beta (activates)
   CCK1R_PLC beta_PIP2 PMID: 3496081 Cell type: Rat pancreatic acinar cells. CCK2R_PLC beta_IP3 PMID: 9084447 cell type: COS7 CCK2R_PLC_IP3/DAG PMID: 7972929 cell type: AR42J CCK2R_PLC gamma1_IP3 PMID: 7487955 Cell type: rat colonic epithelial cells gastrin induces tyrosine phosphorylation of PLC gamma 1, Ca2+ increase,IP3 formation and activation of PKC-alpha, beta, and zeta. CCK2R/CCK1R_IP3 PMID: 7794806 cell type: Rat1
- DAG_simple_molecule: level 1 if (sa18 = 1 or sa11 = 1) and sa19 = 1; otherwise 0
   inputs: PI4,5-P_2_simple_molecule (activates), PLC_gamma_1_phosphorylated_phosphorylated_phosphorylated_phosphorylated (activates), PLC_beta (activates)
   CCK1R_PLC beta_PIP2 PMID: 3496081 Cell type: Rat pancreatic acinar cells. CCK2R_PLC beta_IP3 PMID: 9084447 cell type: COS7 CCK2R_PLC_IP3/DAG PMID: 7972929 cell type: AR42J CCK2R_PLC gamma1_IP3 PMID: 7487955 Cell type: rat colonic epithelial cells gastrin induces tyrosine phosphorylation of PLC gamma 1, Ca2+ increase,IP3 formation and activation of PKC-alpha, beta, and zeta. CCK2R/CCK1R_IP3 PMID: 7794806 cell type: Rat1
- GDP_simple_molecule: level 1 if csa1 = 1 and sa14 = 1 and sa449 = 1 or (csa10 = 1 or csa13 = 1 or sa27 = 1) and csa79 = 1 and sa14 = 1 or (sa124 = 1 or csa56 = 1 or csa78 = 1) and sa120 = 1 and sa14 = 1 or (sa123 = 1 or sa22 = 1 or csa56 = 1 or csa77 = 1) and sa125 = 1 and sa14 = 1 or (sa22 = 1 or csa78 = 1 or sa123 = 1) and sa134 = 1 and sa14 = 1 or csa47 = 1 and sa14 = 1 and sa449 = 1 or csa57 = 1 and sa14 = 1 and sa449 = 1; otherwise 0
   inputs: G Protein complex_complex (activates), GTP_simple_molecule (activates), CCK1R (activates), HRAS-GDP_complex (activates), p52SHC1-GRB2-SOS1_complex (activates), IRS-1-GRB2-SOS1_complex (activates), PKC_epsilon_ (activates), RHOA-GDP (activates), LARG (activates), G_alpha_13_complex (activates), HRAS-GTP_complex (activates), RAC1-GDP (activates), GEF (activates), CCK2R_phosphorylated_phosphorylated_phosphorylated_phosphorylated_phosphorylated_phosphorylated_phosphorylated_phosphorylated_phosphorylated_phosphorylated_phosphorylated_phosphorylated (activates), G_alpha_ _q complex_complex (activates), CDC42-GDP (activates), G_alpha_s_beta_gamma__complex (activates), G_alpha_13_beta_gamma__complex (activates)
   PMID: 16816139 CCK1R_G-alpha-q PMID: 9887004 Pancreatic acinar cells from male Sprague-Dewley rats. CHO-cells transfected with CCK1R. CCK2R_ShcA (p52)_Ras PMID:8549807 cell type: AR42J gastrin induces tyrosine phosphorylation of Shc p52 and its association with Grb2/Sos.This association involved in Ras dependent MAPK activation. CCK2R_IRS-1_Ras PMID: 8824290 cell type: AR42J CCK1R/CCK2R - PKC-epsilon - Ras PMID: 12496267 cell type: AR42J CCK augments Ras activation through PKC-epsilon in AR42J cells, expressing both CCK1R and CCK2R. CCK2R_RhoA PMID: 12105855 cell type: AGS cells CCK2R_Ras_Rho
- PKC_alpha_: level 1 if sa34 = 1; otherwise 0
   inputs: Conventional_br_ PKC (activates)
- PLC_gamma_1_phosphorylated_phosphorylated_phosphorylated_phosphorylated: level 1 if sa22 = 1 or sa97 = 1; otherwise 0
   inputs: CCK2R_phosphorylated_phosphorylated_phosphorylated_phosphorylated_phosphorylated_phosphorylated_phosphorylated_phosphorylated_phosphorylated_phosphorylated_phosphorylated_phosphorylated (activates), p60 SRC_phosphorylated (activates)
   CCK2R_PLCgamma1 PMID: 7487955 cell type:rat colonic epithelial cells gastrin induce tyrosine phosphorylation of PLC gamma 1, Ca2+ increase,IP3 formation and activation of PKC-alpha, beta, and zeta PMID: 9437736 cell type:rat colonic epithelial cells gastrin induces tyrosine phosphoryation of PLC gamma1 and co-immunoprecipitates with p60 src CCK2R_PLCgamma1 PMID: 15196926 cell type:ElasCCK2 transgenic mice C-terminal tyrosine 438 of the CCK2 receptor associates with the SH2 domains of PLCgamma1 was examined
- CCK2R_phosphorylated_phosphorylated_phosphorylated_phosphorylated_phosphorylated_phosphorylated_phosphorylated_phosphorylated_phosphorylated_phosphorylated_phosphorylated_phosphorylated: level 1 if sa22 = 1 or sa789 = 1 or sa89 = 1 or sa563 = 1 and sa89 = 1; otherwise 0
   inputs: CCK2R_phosphorylated_phosphorylated_phosphorylated_phosphorylated_phosphorylated_phosphorylated_phosphorylated_phosphorylated_phosphorylated_phosphorylated_phosphorylated_phosphorylated (activates), CCK_sulfated_sulfated_sulfated_default_compartment (activates), G17_sulfated_default_compartment (activates), CCK2R (activates)
- PKC_alpha__phosphorylated: level 1 if sa17 = 1; otherwise 0
   inputs: PKC_alpha_ (activates)
   CCK2R_PLC-gamma1_PKC-alpha PMID: 7487955 cell type:rat colonic epithelial cells CCK2R_Ca2+_PKC-alpha PMID: 9230117 cell type: AR42J CCK2R_PKC-alpha PMID: 12058027 cell type: AGSB CCK1R_PKC-alpha PMID: 15117677 Cell type: Rat pancreatic acinar cells. CCK-8 does NOT activate PKC-alpha.
- PKC_delta_: level 1 if sa5 = 1; otherwise 0
   inputs: Novel_br_ PKC (activates)
- PKC_epsilon_: level 1 if sa5 = 1 or sa27 = 1; otherwise 0
   inputs: Novel_br_ PKC (activates), PKC_epsilon_ (activates)
   CCK2R_PKC-epsilon PMID: 9230117 cell type: AR42J CCK2R_PKC-epsilon PMID: 12058027 cell type: AGSB CCK1R_PKC-epsilon PMID: 15117677 Cell type: Rat pancreatic acinar cells.
- PKC_zeta_: level 1 if sa33 = 1 or sa29 = 1; otherwise 0
   inputs: Atypical_br_ PKC (activates), PKC_zeta_ (activates)
   CCK2R_PKC-zeta PMID: 19502590 cell type: NIH-3T3 CCK1R_Galphaq_PKC-zeta PMID: 18336661 PMID: 15117677 Cell type: Rat pancreatic acinar cells. PMID: 20200162
- Atypical_br_ PKC: level 1 if sa33 = 1 and sa22 = 1; otherwise 0
   inputs: Atypical_br_ PKC (activates), CCK2R_phosphorylated_phosphorylated_phosphorylated_phosphorylated_phosphorylated_phosphorylated_phosphorylated_phosphorylated_phosphorylated_phosphorylated_phosphorylated_phosphorylated (activates)
- Conventional_br_ PKC: level 1 if (sa13 = 1 or sa2 = 1) and sa34 = 1; otherwise 0
   inputs: Conventional_br_ PKC (activates), DAG_simple_molecule (activates), Ca^_2+_endsuper__ion (activates)
   CCK2R_PLCgamma1_Ca2+ PMID: 7487955 cell type:rat colonic epithelial cells
- PKC: level 1 if sa34 = 1 or sa5 = 1 or sa33 = 1; otherwise 0
   inputs: Conventional_br_ PKC (activates), Novel_br_ PKC (activates), Atypical_br_ PKC (activates)
- PKC_beta_: level 1 if sa34 = 1 or sa39 = 1; otherwise 0
   inputs: Conventional_br_ PKC (activates), PKC_beta_ (activates)
   CCK2R_PLCgamma1_PKC-beta PMID: 7487955 cell type:rat colonic epithelial cells
- PRKD1_phosphorylated_phosphorylated: level 1 if sa6 = 1 or sa38 = 1 or sa643 = 1 or sa27 = 1; otherwise 0
   inputs: PKC_delta__phosphorylated (activates), PKC (activates), PKC_theta__phosphorylated (activates), PKC_epsilon_ (activates)
   CCK2R_PKC_PKD1 PMID: 11231022 cell type: Rat1 cells PKC mediated activation of PKD. PMID: 10636921 PKD phosphorylation PMID:11410586(COS-7, HEK 293) CCK1R_PKC-delta_PKD1 PMID: 17306383 Cell type: Rat pancreatic acinar cells. CCK1R_PKC-epsilon_PKD1 PMID: 18845574 Cell type: Rat pancreatic acinar cells. CCK1R_PKC-theta_PKD1 PMID: 21810446 cell type: Rat pancreatic acinar cells
- TAK1: level 1 if sa58 = 1 and sa820 = 1; otherwise 0
   inputs: TAK1 (activates), TRAF6 (activates)
   PMID: 10094049 CCK2R_TRAF6_TAK1 PMID: 12740336 cell type: MKGR26 cells
- MAP3K14_phosphorylated: level 1 if sa58 = 1; otherwise 0
   inputs: TAK1 (activates)
   PMID: 10094049 CCK2R_TAK1_NIK PMID: 12740336 cell type: MKGR26 cells
- IKB_alpha__phosphorylated_phosphorylated: level 1 if (sa133 = 1 or sa41 = 1) and csa2 = 1 and sa25 = 0; otherwise 0
   inputs: NFKB1-RELA-IKB complex_complex (activates), RHOA-GTP (activates), PKC_alpha__phosphorylated (inhibits), PRKD1_phosphorylated_phosphorylated (activates)
   CCK2R_PKC-delta/NIK_NFkB PMID: 12740336 cell type: MKGR26 cells Gastrin induces degradation of IkB by IKK. CCK2R_Rho_NF-kB PMID: 14996729 cell type: AGS-G Gastrin stimulate PAI-2 gene expression via RhoA dependent activation of NfKB. CCK1R_PKD1_NF-kB PMID: 18845574 Cell type: Rat pancreatic acinar cells. CCK1R_PKC-delta/epsilon_NF-kB PMID: 15117677 Cell type: Rat pancreatic acinar cells. According to PMID 18845574 PKD1 is the convergent pooint for PKC-delta/epsilon activation of NF-kB CCK1R_PKC-alpha_NF-kB PMID: 15117677 Cell type: Rat pancreatic acinar cells. PMID: 18395088
- Progastrin_br_@ER - Golgi: level 1 if sa77 = 1 and sa75 = 1; otherwise 0
   inputs: Preprogastrin_br_@ER (activates), Signal_br_ peptidase (activates)
   Gastrin processing PMID: 9074765 PMID: 11181951
- G34-Gly_sulfated: level 1 if sa772 = 1 and sa82 = 1; otherwise 0
   inputs: Progastrin_br_@Golgi_sulfated (activates), Prohormone_br_ convertase (activates)
- G17 - Gly_sulfated: level 1 if sa80 = 1 and sa82 = 1; otherwise 0
   inputs: G34-Gly_sulfated (activates), Prohormone_br_ convertase (activates)
   Gastrin processing PMID: 9074765 PMID: 11181951
- G34_sulfated: level 1 if sa80 = 1 and sa86 = 1; otherwise 0
   inputs: G34-Gly_sulfated (activates), PAM (activates)
   Gastrin processing PMID: 9074765 PMID: 11181951
- G17_sulfated_default_compartment: level 1 if sa85 = 1 and sa82 = 1 or sa84 = 1 and sa86 = 1 or sa89 = 1; otherwise 0
   inputs: G34_sulfated (activates), Prohormone_br_ convertase (activates), G17 - Gly_sulfated (activates), PAM (activates), G17_sulfated_default_compartment (activates)
   Gastrin processing PMID: 9074765 PMID: 11181951 Gastrin processing PMID: 9074765 PMID: 11181951
-  HBEGF: level 1 if sa91 = 1 and sa92 = 1; otherwise 0
   inputs: Pro HBEGF (activates), MMP3 (activates)
   CCK2R_MMP-3_HB-EGF PMID: 14764442 cell type: AGS-cells gastrin transactivates EGFR and regulate HB-EGF expression via PKC which catalyzes MMP-3. CCK2R_Pro HB-EGF_HB-EGF PMID: 9869605 RGM1,RGaR9,guinea pig parietal cells PMID: 9395517 MMP-3 cleaves HB-EGF at a specific Glu-Asn site in the HB-EGF JM domain.
- Pro HBEGF: level 1 if sa408 = 1; otherwise 0
   inputs: HBEGF_rna (activates)
   CCK2R_HB-EGF_Pro-HB-EGF PMID: 9869605 RGM1,RGaR9,guinea pig parietal cells
- MMP3: level 1 if sa92 = 1 and sa38 = 1; otherwise 0
   inputs: MMP3 (activates), PKC (activates)
   CCK2R_PKC_MMP-3 PMID: 14764442 AGS-E, gastrin deficient mice gastrin transactivates EGFR and regulate HB-EGF expression via PKC which catalyzes MMP-3.
- SRC_br_@G_alpha_q_phosphorylated_phosphorylated: level 1 if sa25 = 1 or csa77 = 1 or sa643 = 1 or sa97 = 1; otherwise 0
   inputs: PKC_alpha__phosphorylated (activates), G_alpha_ _q complex_complex (activates), PKC_theta__phosphorylated (activates), p60 SRC_phosphorylated (activates)
   CCK2R_Gq_Src PMID: 16874861 cell type: Elas-CCK2R/AR42J/COS-7 cells Gastrin activates Src/ERK pathway by CCK2R via Gq and NPXXY motif in receptor is important for this activation. CCK2R coupled with Gq activates Src. CCK2R_c-SRC PMID: 10400698 cell type: CHO CCK2R_PKC-alpha_Src PMID: 9230117 cell type: AR42J cells DAG and Ca2+ dependent tyrosine phosphorylation possibly via PKC-alpha. CCK1R_Galphaq_Src/Lyn PMID: 16713446 Cell type: Rat pancreatic acinar cells. CCK1R_PKC-theta_SRC PMID: 21810446 cell type: Rat pancreatic acinar cells
- p54 SRC_phosphorylated: level 1 if sa95 = 1; otherwise 0
   inputs: SRC_br_@G_alpha_q_phosphorylated_phosphorylated (activates)
   CCK2R_p54 src PMID: 8074224 IEC-6
- p60 SRC_phosphorylated: level 1 if sa95 = 1; otherwise 0
   inputs: SRC_br_@G_alpha_q_phosphorylated_phosphorylated (activates)
- p62 SRC: level 1 if sa95 = 1; otherwise 0
   inputs: SRC_br_@G_alpha_q_phosphorylated_phosphorylated (activates)
   CCK2R_p62 src PMID: 8074224 IEC-6
- p66 SHC1_phosphorylated: level 1 if (sa95 = 1 or sa38 = 1) and sa102 = 1; otherwise 0
   inputs: p66 SHC1 (activates), SRC_br_@G_alpha_q_phosphorylated_phosphorylated (activates), PKC (activates)
   CCK2R_Src_Shc PMID: 10400698 cell type: CHO CCK1R_PKC_Shc-p66 PMID: 8900204 Cell type: Rat pancreatic acinar cells. PMID:11607835 PMID: 11607835
- p46 SHC1_phosphorylated: level 1 if (sa95 = 1 or sa38 = 1 or sa25 = 1 or sa6 = 1 or sa27 = 1) and sa103 = 1; otherwise 0
   inputs: p46 SHC1 (activates), SRC_br_@G_alpha_q_phosphorylated_phosphorylated (activates), PKC (activates), PKC_alpha__phosphorylated (activates), PKC_delta__phosphorylated (activates), PKC_epsilon_ (activates)
   CCK2R_ShcA (p46) PMID:8549807 cell type: AR42J gastrin induces tyrosine phosphorylation of Shc p46. CCK2R_PKC-alpha/delta/epsilon_ShcA (p46) PMID: 9230117 cell type: AR42J PMID: 11607835 CCK2R_Src_Shc PMID: 10400698 cell type: CHO Shc seems to be direct target of Src since inhibition of Src has effect on Shc phosphorylation and association with Grb2/Sos. CCK1R_PKC_Shc-p46 Cell type: Rat pancreatic acinar cells. PMID: 8900204
- p52 SHC1_phosphorylated: level 1 if (sa95 = 1 or sa38 = 1 or sa25 = 1 or sa6 = 1 or sa27 = 1) and sa104 = 1; otherwise 0
   inputs: p52 SHC1 (activates), SRC_br_@G_alpha_q_phosphorylated_phosphorylated (activates), PKC (activates), PKC_alpha__phosphorylated (activates), PKC_delta__phosphorylated (activates), PKC_epsilon_ (activates)
   CCK2R_ShcA (p52) PMID:8549807 cell type: AR42J gastrin induces tyrosine phosphorylation of Shc p52. CCK2R_PKC-alpha/delta/epsilon_ShcA (p52) PMID: 9230117 cell type: AR42J PMID: 11607835 CCK2R_Src_Shc PMID: 10400698 cell type: CHO Shc seems to be direct target of Src since inhibition of Src has effect on Shc phosphorylation and association with Grb2/Sos. CCK1R_PKC_Shc-p52 PMID: 8900204 Cell type: Rat pancreatic acinar cells.
- p66 SHC1: level 1 if sa107 = 1; otherwise 0
   inputs: SHC1 (activates)
   PMID: 11607835 PMID: 8760305
- p52 SHC1: level 1 if sa107 = 1; otherwise 0
   inputs: SHC1 (activates)
   PMID: 11607835 PMID: 8760305
- SHC3: level 1 if sa818 = 1; otherwise 0
   inputs: SHC (activates)
- SHC2: level 1 if sa818 = 1; otherwise 0
   inputs: SHC (activates)
- SHC1: level 1 if sa818 = 1; otherwise 0
   inputs: SHC (activates)
- SHC1_br_@EGFR_phosphorylated: level 1 if sa107 = 1 and csa7 = 1; otherwise 0
   inputs: SHC1 (activates), Complex (HBEGF/EGFR)_complex (activates)
   SHC1 phosphorylation by active EGFR PMID: 9544989
- GRB2: level 1 if sa109 = 1; otherwise 0
   inputs: GRB2 (activates)
- CAS_phosphorylated_phosphorylated: level 1 if csa14 = 1; otherwise 0
   inputs: FAK1-SRC complex_complex (activates)
   CCK2R_p130CAS PMID:11181948, PMID: 14667936 cell type: Colo 320 cells Gastrin stimulates phosphorylation of p130CAS in time and concentration dependent manner. PMID: 10354709
- Paxillin_phosphorylated_phosphorylated: level 1 if csa64 = 1; otherwise 0
   inputs: FAK1-SRC-p190GEF complex_complex (activates)
   CCK2R_Paxillin PMID: 11181948 PMID: 7794806 cell type: Rat1 cells gastrin induce phosphorylation of p125FAK and paxillin PMID: 14667936 cell type:Colo320 Gastrin stimulates phosphorylation of Paxillin at Y31 CCK2R_p125FAK complex_Paxillin PMID: 21224360 cell type: DLD-1 gastrin stimulated FAK-Paxillin signalling is mediated by p190RhoGEF which binds to FAK and regulate Paxillin phosphorylation at Y31
- RHOA-GDP: level 1 if (sa126 = 1 or sa847 = 1) and sa133 = 1; otherwise 0
   inputs: RHOA-GTP (activates), GAP (activates), ARHGAP4 (activates)
   CCK1R_ARHGAP4_RhoA PMID: 19940064 Mouse pancreatic acinar cells.
- LARG: level 1 if csa77 = 1; otherwise 0
   inputs: G_alpha_ _q complex_complex (activates)
- RAC1-GDP: level 1 if (sa126 = 1 or sa777 = 1) and sa129 = 1; otherwise 0
   inputs: RAC1-GTP (activates), GAP (activates), RGS2 (activates)
   CCK1R_RGS-2 PMID: 19940064 Cell type: Mouse pancreatic acinar cells.
- RAC1-GTP: level 1 if (sa123 = 1 or sa22 = 1 or csa56 = 1 or csa77 = 1) and sa125 = 1 and sa14 = 1; otherwise 0
   inputs: RAC1-GDP (activates), GTP_simple_molecule (activates), GEF (activates), CCK2R_phosphorylated_phosphorylated_phosphorylated_phosphorylated_phosphorylated_phosphorylated_phosphorylated_phosphorylated_phosphorylated_phosphorylated_phosphorylated_phosphorylated (activates), G_alpha_13_complex (activates), G_alpha_ _q complex_complex (activates)
   CCK2R_Rac1 PMID: 15331357 cell type: AR42J PMID: 18565785 CCK1R_Galphaq_Rac1 PMID: 19940064 Cell type: Mouse pancreatic acinar cells. CCK1R_Galpha13_Rac1 PMID: 19940064 Cell type: Mouse pancreatic acinar cells.
- RHOA-GTP: level 1 if (sa124 = 1 or csa56 = 1 or csa78 = 1) and sa120 = 1 and sa14 = 1; otherwise 0
   inputs: RHOA-GDP (activates), GTP_simple_molecule (activates), LARG (activates), G_alpha_13_complex (activates), HRAS-GTP_complex (activates)
   CCK2R_RhoA PMID: 12105855 cell type: AGS cells CCK2R_Ras_Rho PMID: 15331357 cell type: AR42J It is possible that gastrin might activate Akt through the sequential activation of Ras, Rho, and Cdc42 as reported in other cell types. PMID: 18565785 PMID: 19074642 Gq_LARG_RhoA activation PMID: 12024019 (NIH3T3 cells) PMID: 12771155 Gq mediate activation of RhoA by LARG independent of PLC beta. CCK1R_Galpha13_RhoA PMID: 19940064 Cell type: Mouse pancreatic acinar cells.
- CDC42-GDP: level 1 if sa135 = 1 and sa126 = 1; otherwise 0
   inputs: CDC42-GTP (activates), GAP (activates)
- CDC42-GTP: level 1 if (sa22 = 1 or csa78 = 1 or sa123 = 1) and sa134 = 1 and sa14 = 1; otherwise 0
   inputs: CDC42-GDP (activates), GTP_simple_molecule (activates), CCK2R_phosphorylated_phosphorylated_phosphorylated_phosphorylated_phosphorylated_phosphorylated_phosphorylated_phosphorylated_phosphorylated_phosphorylated_phosphorylated_phosphorylated (activates), HRAS-GTP_complex (activates), GEF (activates)
   CCK2R_Ras_Cdc42 PMID: 15331357 cell type: AR42J It is possible that gastrin might activate Akt through the sequential activation of Ras, Rho, and Cdc42 as reported in other cell types. PMID: 18565785
- ROCK1_phosphorylated_phosphorylated: level 1 if sa133 = 1; otherwise 0
   inputs: RHOA-GTP (activates)
   CCK2R_Rho_ROCK PMID: 17936584 cell type:IMGE-5
- PAK1_phosphorylated: level 1 if (sa135 = 1 or sa129 = 1) and sa136 = 1 or sa136 = 1 and csa20 = 1; otherwise 0
   inputs: PAK1 (activates), CDC42-GTP (activates), RAC1-GTP (activates), PI3K Class I_complex (activates)
   CCK2R_PAK1 PMID: 17936584 cell type:IMGE-5 Gamide significantly increased the activity of PAK by increasing its autophosphorylation. PMID: 18565785
- Apoptosis_phenotype: level 1 if sa860 = 1 or sa995 = 1 or sa994 = 1; otherwise 0
   inputs: Caspase-3 (activates), FOXO3_phosphorylated_phosphorylated_phosphorylated (activates), FOXO1_phosphorylated_phosphorylated_phosphorylated (activates)
- BCL2_CELL: level 1 if csa16 = 1; otherwise 0
   inputs: BAD/BCL2_br_heterodimer_complex_Mitochondria (activates)
   PMID: 10611223
- BCL2_Mitochondria: level 1 if sa145 = 1; otherwise 0
   inputs: BCL2_CELL (activates)
- BAD_phosphorylated_phosphorylated: level 1 if csa16 = 1 or csa75 = 1; otherwise 0
   inputs: BAD/BCL2_br_heterodimer_complex_Mitochondria (activates), BAD/BCL2L1_br_heterodimer_complex_Mitochondria_1 (activates)
   PMID: 10611223 PMID: 10611223
- Migration_phenotype: level 1 if csa15 = 1 or sa119 = 1 or csa14 = 1 or sa152 = 1 or csa20 = 1 or sa323 = 1 or csa71 = 1 or sa709 = 1 or sa703 = 1 or sa928 = 1; otherwise 0
   inputs: CAS-CRK complex_complex (activates), Paxillin_phosphorylated_phosphorylated (activates), FAK1-SRC complex_complex (activates), JAK2_phosphorylated_phosphorylated_phosphorylated (activates), PI3K Class I_complex (activates), STAT3_phosphorylated_phosphorylated_CELL_1 (activates), FAK2-SRC complex_complex_CELL (activates), MMP9_rna (activates), MMP7_rna (activates), PAI1_rna (activates)
- JAK2_phosphorylated_phosphorylated_phosphorylated: level 1 if csa77 = 1; otherwise 0
   inputs: G_alpha_ _q complex_complex (activates)
   CCK2R_Gq_JAK2 PMID: 15640156 cell type: AR42J, ElasCCK2 mice, COS-7 Gastrin-CCK2R activates JAK2 via Gq. PMID:15530849 cell type: IEC6 cells JAK2 is involved in gastrin-mediated signaling through PI 3-K CCK1R_STAT3 PMID: 22010007 Cell type: Rat pancreatic acinar cells CCK1R activation results in Y705 phosphorylation of STAT3 and nuclear translocation, most likely mediated by JAK2.
- IRS1_phosphorylated_CELL: level 1 if sa95 = 1; otherwise 0
   inputs: SRC_br_@G_alpha_q_phosphorylated_phosphorylated (activates)
   Gastrin_Src_IRS-1 PMID: 10400698 cell type: CHO cells Gastrin stimulates phosphorylation of IRS-1 via c-Src.
- PI3,4,5-P3_simple_molecule: level 1 if sa160 = 1 and csa19 = 1; otherwise 0
   inputs: PI4,5-P2_simple_molecule (activates), IRS1 / PI3K association_complex (activates)
   PMID: 12829245
- PI4,5-P2_simple_molecule: level 1 if sa159 = 1 and sa158 = 1; otherwise 0
   inputs: PI3,4,5-P3_simple_molecule (activates), PTEN (activates)
   PMID: 12829245
- PDPK1_phosphorylated_CELL: level 1 if sa163 = 1 and sa159 = 1; otherwise 0
   inputs: PDPK1_phosphorylated_CELL_1 (activates), PI3,4,5-P3_simple_molecule (activates)
   12829245
- PDPK1_phosphorylated_CELL_1: level 1 if sa164 = 1 or sa164 = 1; otherwise 0
   inputs: PDPK1 (activates)
   PMID: 12829245 PMID: 10455013 PMID: 10856237
- Protein synthesis_phenotype: level 1 if sa167 = 1 or sa170 = 1; otherwise 0
   inputs: EIF4E (activates), RPS6_phosphorylated (activates)
- EIF4E: level 1 if csa27 = 1 and csa25 = 1; otherwise 0
   inputs: 4E-BP1/EIF4E complex_complex (activates), mTORC1 complex_complex_CELL (activates)
   CCK2R_4E-BP phosphorylation PMID: 9619831 cell type: AR42J cells PMID: 19339977
- 4E-BP1_phosphorylated: level 1 if csa27 = 1 and csa25 = 1; otherwise 0
   inputs: 4E-BP1/EIF4E complex_complex (activates), mTORC1 complex_complex_CELL (activates)
   CCK2R_4E-BP phosphorylation PMID: 9619831 cell type: AR42J cells PMID: 19339977
- RPS6_phosphorylated: level 1 if sa171 = 1; otherwise 0
   inputs: p70S6K1_phosphorylated (activates)
   CCK2R_p70S6K1_S6 PMID: 9299479 cell type: AR42J cells
- p70S6K1_phosphorylated: level 1 if csa25 = 1; otherwise 0
   inputs: mTORC1 complex_complex_CELL (activates)
   CCK2R_PI3K_AKT_p70S6K PMID: 9299479 cell type: AR42J gastrin activates enzymatic activity of p70RSK via PI3K.Both wortmannin and rapamycin blocks the kinase activity of p70RSK. CCK1R_p70S6K PMID: 9252447 cell type: Rat pancreatic acinar cells
- PRAS40: level 1 if sa176 = 1; otherwise 0
   inputs: PRAS40_phosphorylated_phosphorylated_phosphorylated_phosphorylated (activates)
   PMID: 19339977
- RHEB-GTP: level 1 if sa177 = 1 and sa123 = 1; otherwise 0
   inputs: RHEB-GDP (activates), GEF (activates)
   PMID: 19339977
- PRAS40_phosphorylated_phosphorylated_phosphorylated_phosphorylated: level 1 if (csa21 = 1 or csa25 = 1 or csa28 = 1) and sa173 = 1; otherwise 0
   inputs: PRAS40 (activates), AKT1-PIP3_complex_CELL (activates), mTORC1 complex_complex_CELL (activates), mTORC2 complex_complex (activates)
   PMID: 19339977
- RHEB-GDP: level 1 if sa174 = 1; otherwise 0
   inputs: RHEB-GTP (activates)
   PMID: 19339977
- STAT3_phosphorylated_phosphorylated_CELL: level 1 if sa152 = 1; otherwise 0
   inputs: JAK2_phosphorylated_phosphorylated_phosphorylated (activates)
   CCK2R_JAK2_STAT3 PMID: 15640156 cell type: AR42J, ElasCCK2 mice, COS-7 Gastrin-CCK2R activates JAK2 via Gq.STAT3 is activated by phosphorylation in response to gastrin and translocate from cytoplasm to nucleus. CCK2R_STAT3 PMID:15530849 cell type: IEC6 cells
- E-cadherin_CELL: level 1 if csa29 = 1 and sa139 = 1 or sa193 = 1; otherwise 0
   inputs: E-cadherin/_beta_-catenin_complex (activates), PAK1_phosphorylated (activates), E-cadherin_CELL_1 (activates)
   CCK2R_PAK1_Beta-catenin PMID: 18515095 cell type: IMGE-5 cells Mutant PAK1 blocks gastrin stimulated dissociation of beta catenin from E-cadherin
- _beta_-catenin_CELL: level 1 if csa29 = 1 and sa139 = 1; otherwise 0
   inputs: E-cadherin/_beta_-catenin_complex (activates), PAK1_phosphorylated (activates)
   CCK2R_PAK1_Beta-catenin PMID: 18515095 cell type: IMGE-5 cells Mutant PAK1 blocks gastrin stimulated dissociation of beta catenin from E-cadherin
- _beta_-catenin_CELL_1: level 1 if sa183 = 1 or sa183 = 1; otherwise 0
   inputs: _beta_-catenin_CELL (activates)
   PMID: 18515095 PMID: 18515095
- E-cadherin_CELL_1: level 1 if sa194 = 1; otherwise 0
   inputs: E-cadherin_rna (activates)
- E-cadherin_rna: level 1 if sa197 = 0; otherwise 0
   inputs: SNAI1_phosphorylated (inhibits)
   CCK2R_SNAIL_E-cadherin PMID: 18515095 cell type: IMGE-5 cells